iSBO_1134: Cell Envelope Biosynthesis
Organism: Shigella boydii Sb227
134 reactions and 53 genes.

1. D-alanine-D-alanine ligase (reversible) (ALAALAr), EC 6.3.2.4
   2 D-Alanine + ATP ⇌ ADP + D-Alanyl-D-alanine + H+ + Phosphate  (cytosol)
   Genes: ddlA or ddlB

2. UDP-N-acetylmuramoyl-L-alanyl-D-glutamyl-meso-2,6-diaminopimeloyl-D-alanyl-D-alanine synthetase (UGMDDS), EC 6.3.2.10
   D-Alanyl-D-alanine + ATP + UDP-N-acetylmuramoyl-L-alanyl-D-gamma-glutamyl-meso-2,6-diaminopimelate → ADP + H+ + Phosphate + UDP-N-acetylmuramoyl-L-alanyl-D-glutamyl-meso-2,6-diaminopimeloyl-D-alanyl-D-alanine  (cytosol)
   Genes: murF

3. Phospho-N-acetylmuramoyl-pentapeptide-transferase (meso-2,6-diaminopimelate) (PAPPT3), EC 2.7.8.13
   Undecaprenyl phosphate + UDP-N-acetylmuramoyl-L-alanyl-D-glutamyl-meso-2,6-diaminopimeloyl-D-alanyl-D-alanine → Undecaprenyl-diphospho-N-acetylmuramoyl-L-alanyl-D-glutamyl-meso-2,6-diaminopimeloyl-D-alanyl-D-alanine + UMP  (cytosol)
   Genes: mraY

4. UDP-N-acetylglucosamine-N-acetylmuramyl-(pentapeptide)pyrophosphoryl-undecaprenol N-acetylglucosamine transferase (UAGPT3), EC 2.4.1.227
   UDP-N-acetyl-D-glucosamine + Undecaprenyl-diphospho-N-acetylmuramoyl-L-alanyl-D-glutamyl-meso-2,6-diaminopimeloyl-D-alanyl-D-alanine → H+ + Undecaprenyl-diphospho-N-acetylmuramoyl-(N-acetylglucosamine)-L-ala-D-glu-meso-2,6-diaminopimeloyl-D-ala-D-ala + UDP  (cytosol)
   Genes: murG

5. 3-oxoacyl-[acyl-carrier-protein] reductase (n-C4:0) (3OAR40), EC 1.1.1.100
   Acetoacetyl-ACP + H+ + NADPH ⇌ (3R)-3-Hydroxyacyl-[acyl-carrier protein] + NADP+  (cytosol)
   Genes: fabG

6. 3-hydroxyacyl-[acyl-carrier-protein] dehydratase (n-C4:0) (3HAD40), EC 4.2.1.58
   (3R)-3-Hydroxyacyl-[acyl-carrier protein] → But-2-enoyl-[acyl-carrier protein] + H2O  (cytosol)
   Genes: fabA or fabZ

7. Enoyl-[acyl-carrier-protein] reductase (NADH) (n-C4:0) (EAR40x), EC 2.3.1.-
   But-2-enoyl-[acyl-carrier protein] + H+ + NADH → Butyryl-ACP (n-C4:0ACP) + NAD+  (cytosol)
   Genes: fabI

8. 3-oxoacyl-[acyl-carrier-protein] synthase (n-C6:0) (3OAS60), EC 2.3.1.86
   Butyryl-ACP (n-C4:0ACP) + H+ + Malonyl-[acyl-carrier protein] → 3-Oxohexanoyl-[acyl-carrier protein] + Acyl carrier protein + CO2  (cytosol)
   Genes: fabF or fabB

9. 3-oxoacyl-[acyl-carrier-protein] reductase (n-C6:0) (3OAR60), EC 2.3.1.86, 2.3.1.-, 2.3.1.85, 1.1.1.100
   3-Oxohexanoyl-[acyl-carrier protein] + H+ + NADPH ⇌ (R)-3-Hydroxyhexanoyl-[acyl-carrier protein] + NADP+  (cytosol)
   Genes: fabG

10. 3-hydroxyacyl-[acyl-carrier-protein] dehydratase (n-C6:0) (3HAD60), EC 2.3.1.85, 4.2.1.58, 2.3.1.86, 4.2.1.59, 2.3.1.-
   (R)-3-Hydroxyhexanoyl-[acyl-carrier protein] → H2O + Trans-Hex-2-enoyl-[acyl-carrier protein]  (cytosol)
   Genes: fabA or fabZ

11. Enoyl-[acyl-carrier-protein] reductase (NADH) (n-C6:0) (EAR60x), EC 2.3.1.-
   H+ + NADH + Trans-Hex-2-enoyl-[acyl-carrier protein] → Hexanoyl-ACP (n-C6:0ACP) + NAD+  (cytosol)
   Genes: fabI

12. 3-oxoacyl-[acyl-carrier-protein] synthase (n-C8:0) (3OAS80), EC 2.3.1.86
   H+ + Hexanoyl-ACP (n-C6:0ACP) + Malonyl-[acyl-carrier protein] → 3-Oxooctanoyl-[acyl-carrier protein] + Acyl carrier protein + CO2  (cytosol)
   Genes: fabB or fabF

13. 3-oxoacyl-[acyl-carrier-protein] reductase (n-C8:0) (3OAR80), EC 2.3.1.86, 2.3.1.-, 2.3.1.85, 1.1.1.100
   3-Oxooctanoyl-[acyl-carrier protein] + H+ + NADPH ⇌ (R)-3-Hydroxyoctanoyl-[acyl-carrier protein] + NADP+  (cytosol)
   Genes: fabG

14. 3-hydroxyacyl-[acyl-carrier-protein] dehydratase (n-C8:0) (3HAD80), EC 2.3.1.85, 4.2.1.58, 2.3.1.86, 4.2.1.61, 4.2.1.59, 2.3.1.-
   (R)-3-Hydroxyoctanoyl-[acyl-carrier protein] → H2O + Trans-Oct-2-enoyl-[acyl-carrier protein]  (cytosol)
   Genes: fabA or fabZ

15. Enoyl-[acyl-carrier-protein] reductase (NADH) (n-C8:0) (EAR80x), EC 2.3.1.-
   H+ + NADH + Trans-Oct-2-enoyl-[acyl-carrier protein] → NAD+ + Octanoyl-ACP (n-C8:0ACP)  (cytosol)
   Genes: fabI

16. 3-oxoacyl-[acyl-carrier-protein] synthase (n-C10:0) (3OAS100), EC 2.3.1.86
   H+ + Malonyl-[acyl-carrier protein] + Octanoyl-ACP (n-C8:0ACP) → 3-Oxodecanoyl-[acyl-carrier protein] + Acyl carrier protein + CO2  (cytosol)
   Genes: fabB or fabF

17. 3-oxoacyl-[acyl-carrier-protein] reductase (n-C10:0) (3OAR100), EC 2.3.1.86, 2.3.1.-, 2.3.1.85, 1.1.1.100
   3-Oxodecanoyl-[acyl-carrier protein] + H+ + NADPH ⇌ (R)-3-Hydroxydecanoyl-[acyl-carrier protein] + NADP+  (cytosol)
   Genes: fabG

18. 3-hydroxyacyl-[acyl-carrier-protein] dehydratase (n-C10:0) (3HAD100), EC 2.3.1.85, 4.2.1.58, 4.2.1.60, 2.3.1.86, 4.2.1.61, 4.2.1.59, 2.3.1.-
   (R)-3-Hydroxydecanoyl-[acyl-carrier protein] → H2O + Trans-Dec-2-enoyl-[acyl-carrier protein]  (cytosol)
   Genes: fabA or fabZ

19. Enoyl-[acyl-carrier-protein] reductase (NADH) (n-C10:0) (EAR100x), EC 2.3.1.-
   H+ + NADH + Trans-Dec-2-enoyl-[acyl-carrier protein] → Decanoyl-ACP (n-C10:0ACP) + NAD+  (cytosol)
   Genes: fabI

20. 3-oxoacyl-[acyl-carrier-protein] synthase (n-C12:0) (3OAS120), EC 2.3.1.86
   Decanoyl-ACP (n-C10:0ACP) + H+ + Malonyl-[acyl-carrier protein] → 3-Oxododecanoyl-[acyl-carrier protein] + Acyl carrier protein + CO2  (cytosol)
   Genes: fabF or fabB

21. 3-oxoacyl-[acyl-carrier-protein] reductase (n-C12:0) (3OAR120), EC 2.3.1.86, 2.3.1.-, 2.3.1.85, 1.1.1.100
   3-Oxododecanoyl-[acyl-carrier protein] + H+ + NADPH ⇌ (R)-3-Hydroxydodecanoyl-[acyl-carrier protein] + NADP+  (cytosol)
   Genes: fabG

22. 3-hydroxyacyl-[acyl-carrier-protein] dehydratase (n-C12:0) (3HAD120), EC 2.3.1.85, 4.2.1.58, 4.2.1.60, 2.3.1.86, 4.2.1.61, 4.2.1.59, 2.3.1.-
   (R)-3-Hydroxydodecanoyl-[acyl-carrier protein] → H2O + Trans-Dodec-2-enoyl-[acyl-carrier protein]  (cytosol)
   Genes: fabZ or fabA

23. Enoyl-[acyl-carrier-protein] reductase (NADH) (n-C12:0) (EAR120x), EC 2.3.1.-
   H+ + NADH + Trans-Dodec-2-enoyl-[acyl-carrier protein] → Dodecanoyl-ACP (n-C12:0ACP) + NAD+  (cytosol)
   Genes: fabI

24. 3-oxoacyl-[acyl-carrier-protein] synthase (n-C14:0) (3OAS140), EC 2.3.1.86
   Dodecanoyl-ACP (n-C12:0ACP) + H+ + Malonyl-[acyl-carrier protein] → 3-Oxotetradecanoyl-[acyl-carrier protein] + Acyl carrier protein + CO2  (cytosol)
   Genes: fabB or fabF

25. 3-oxoacyl-[acyl-carrier-protein] reductase (n-C14:0) (3OAR140), EC 2.3.1.86, 2.3.1.-, 2.3.1.85, 1.1.1.100
   3-Oxotetradecanoyl-[acyl-carrier protein] + H+ + NADPH ⇌ (R)-3-Hydroxytetradecanoyl-[acyl-carrier protein] + NADP+  (cytosol)
   Genes: fabG

26. 3-hydroxyacyl-[acyl-carrier-protein] dehydratase (n-C14:0) (3HAD140), EC 2.3.1.85, 2.3.1.86, 4.2.1.61, 4.2.1.59, 2.3.1.-
   (R)-3-Hydroxytetradecanoyl-[acyl-carrier protein] → H2O + Trans-Tetradec-2-enoyl-[acyl-carrier protein]  (cytosol)
   Genes: fabA or fabZ

27. Enoyl-[acyl-carrier-protein] reductase (NADH) (n-C14:0) (EAR140x), EC 2.3.1.-
   H+ + NADH + Trans-Tetradec-2-enoyl-[acyl-carrier protein] → Myristoyl-ACP (n-C14:0ACP) + NAD+  (cytosol)
   Genes: fabI

28. 3-oxoacyl-[acyl-carrier-protein] synthase (n-C16:0) (3OAS160), EC 2.3.1.86
   H+ + Malonyl-[acyl-carrier protein] + Myristoyl-ACP (n-C14:0ACP) → 3-Oxohexadecanoyl-[acyl-carrier protein] + Acyl carrier protein + CO2  (cytosol)
   Genes: fabB or fabF

29. 3-oxoacyl-[acyl-carrier-protein] reductase (n-C16:0) (3OAR160), EC 2.3.1.86, 2.3.1.-, 2.3.1.85, 1.1.1.100
   3-Oxohexadecanoyl-[acyl-carrier protein] + H+ + NADPH ⇌ R-3-hydroxypalmitoyl-[acyl-carrier protein] + NADP+  (cytosol)
   Genes: fabG

30. 3-hydroxyacyl-[acyl-carrier-protein] dehydratase (n-C16:0) (3HAD160), EC 2.3.1.85, 2.3.1.86, 4.2.1.61, 4.2.1.59, 2.3.1.-
   R-3-hydroxypalmitoyl-[acyl-carrier protein] → H2O + Trans-Hexadec-2-enoyl-[acyl-carrier protein]  (cytosol)
   Genes: fabA or fabZ

31. Enoyl-[acyl-carrier-protein] reductase (NADH) (n-C16:0) (EAR160x), EC 1.3.1.9
   H+ + NADH + Trans-Hexadec-2-enoyl-[acyl-carrier protein] → NAD+ + Palmitoyl-ACP (n-C16:0ACP)  (cytosol)
   Genes: fabI

32. 3-oxoacyl-[acyl-carrier-protein] synthase (n-C18:0) (3OAS180), EC 2.3.1.41
   H+ + Malonyl-[acyl-carrier protein] + Palmitoyl-ACP (n-C16:0ACP) → 3-Oxooctadecanoyl-[acyl-carrier protein] + Acyl carrier protein + CO2  (cytosol)
   Genes: fabF or fabB

33. 3-oxoacyl-[acyl-carrier-protein] reductase (n-C18:0) (3OAR180), EC 1.1.1.100
   3-Oxooctadecanoyl-[acyl-carrier protein] + H+ + NADPH ⇌ (R)-3-Hydroxyoctadecanoyl-[acyl-carrier protein] + NADP+  (cytosol)
   Genes: fabG

34. 3-hydroxyacyl-[acyl-carrier-protein] dehydratase (n-C18:0) (3HAD180), EC 4.2.1.61, 4.2.1.-, 2.3.1.-
   (R)-3-Hydroxyoctadecanoyl-[acyl-carrier protein] → H2O + Trans-octadec-2-enoyl-[acyl-carrier protein]  (cytosol)
   Genes: fabA or fabZ

35. Enoyl-[acyl-carrier-protein] reductase (NADH) (n-C18:0) (EAR180x), EC 1.3.1.9
   H+ + NADH + Trans-octadec-2-enoyl-[acyl-carrier protein] → NAD+ + Octadecanoyl-ACP (n-C18:0ACP)  (cytosol)
   Genes: fabI

36. Enoyl-[acyl-carrier-protein] reductase (NADPH) (n-C18:0) (EAR180y), EC 1.3.1.10
   H+ + NADPH + Trans-octadec-2-enoyl-[acyl-carrier protein] → NADP+ + Octadecanoyl-ACP (n-C18:0ACP)  (cytosol)
   Genes: fabI

37. Acyl-[acyl-carrier-protein] synthetase (n-C14:0) (AACPS1), EC 6.2.1.20
   Acyl carrier protein + ATP + Tetradecanoate (n-C14:0) → AMP + Myristoyl-ACP (n-C14:0ACP) + Diphosphate  (cytosol)
   Genes: aas and acpP

38. Fatty-acyl-ACP hydrolase (FA140ACPHi), EC 3.1.2.14
   H2O + Myristoyl-ACP (n-C14:0ACP) → Acyl carrier protein + H+ + Tetradecanoate (n-C14:0)  (cytosol)
   Genes: yajB

39. Acyl-[acyl-carrier-protein] synthetase  (n-C14:1) (AACPS2), EC 6.2.1.20
   Acyl carrier protein + ATP + Tetradecenoate (n-C14:1) → AMP + Diphosphate + Cis-tetradec-7-enoyl-[acyl-carrier protein] (n-C14:1)  (cytosol)
   Genes: aas and acpP

40. 3-oxoacyl-[acyl-carrier-protein] synthase (n-C16:1) (3OAS161), EC 2.3.1.41
   H+ + Malonyl-[acyl-carrier protein] + Cis-tetradec-7-enoyl-[acyl-carrier protein] (n-C14:1) → 3-oxo-cis-palm-9-eoyl-[acyl-carrier protein] + Acyl carrier protein + CO2  (cytosol)
   Genes: fabB

41. 3-oxoacyl-[acyl-carrier-protein] reductase (n-C16:1) (3OAR161), EC 1.1.1.100
   3-oxo-cis-palm-9-eoyl-[acyl-carrier protein] + H+ + NADPH → (R)-3-hydroxy-cis-palm-9-eoyl-[acyl-carrier protein] + NADP+  (cytosol)
   Genes: fabG

42. 3-hydroxyacyl-[acyl-carrier-protein] dehydratase (n-C16:1) (3HAD161), EC 4.2.1.61
   (R)-3-hydroxy-cis-palm-9-eoyl-[acyl-carrier protein] → H2O + Trans-3-cis-9-palmitoleoyl-[acyl-carrier protein]  (cytosol)
   Genes: fabZ or fabA

43. Enoyl-[acyl-carrier-protein] reductase (NADH) (n-C16:1) (EAR161x), EC 1.3.1.9
   H+ + NADH + Trans-3-cis-9-palmitoleoyl-[acyl-carrier protein] → Cis-hexadec-9-enoyl-[acyl-carrier protein] (n-C16:1) + NAD+  (cytosol)
   Genes: fabI

44. 3-oxoacyl-[acyl-carrier-protein] synthase (n-C18:1) (3OAS181), EC 2.3.1.179
   H+ + Cis-hexadec-9-enoyl-[acyl-carrier protein] (n-C16:1) + Malonyl-[acyl-carrier protein] → 3-oxo-cis-vacc-11-enoyl-[acyl-carrier protein] + Acyl carrier protein + CO2  (cytosol)
   Genes: fabF

45. 3-oxoacyl-[acyl-carrier-protein] reductase (n-C18:1) (3OAR181), EC 1.1.1.100
   3-oxo-cis-vacc-11-enoyl-[acyl-carrier protein] + H+ + NADPH → (R)-3-hydroxy-cis-vacc-11-enoyl-[acyl-carrier protein] + NADP+  (cytosol)
   Genes: fabG

46. 3-hydroxyacyl-[acyl-carrier-protein] dehydratase (n-C18:1) (3HAD181), EC 4.2.1.61
   (R)-3-hydroxy-cis-vacc-11-enoyl-[acyl-carrier protein] → H2O + Trans-3-cis-11-vacceoyl-[acyl-carrier protein]  (cytosol)
   Genes: fabA or fabZ

47. Enoyl-[acyl-carrier-protein] reductase (NADH) (n-C18:1) (EAR181x), EC 1.3.1.9
   H+ + NADH + Trans-3-cis-11-vacceoyl-[acyl-carrier protein] → NAD+ + Cis-octadec-11-enoyl-[acyl-carrier protein] (n-C18:1)  (cytosol)
   Genes: fabI

48. Enoyl-[acyl-carrier-protein] reductase (NADPH) (n-C18:1) (EAR181y), EC 1.3.1.10
   H+ + NADPH + Trans-3-cis-11-vacceoyl-[acyl-carrier protein] → NADP+ + Cis-octadec-11-enoyl-[acyl-carrier protein] (n-C18:1)  (cytosol)
   Genes: fabI

49. Acyl-[acyl-carrier-protein] synthetase  (n-C16:0) (AACPS3), EC 6.2.1.20
   Acyl carrier protein + ATP + Hexadecanoate (n-C16:0) → AMP + Palmitoyl-ACP (n-C16:0ACP) + Diphosphate  (cytosol)
   Genes: aas and acpP

50. Fatty-acyl-ACP hydrolase (FA160ACPHi), EC 3.1.2.14
   H2O + Palmitoyl-ACP (n-C16:0ACP) → Acyl carrier protein + H+ + Hexadecanoate (n-C16:0)  (cytosol)
   Genes: yajB

51. Acyl-[acyl-carrier-protein] synthetase  (n-C16:1) (AACPS4)
   Acyl carrier protein + ATP + Hexadecenoate (n-C16:1) → AMP + Cis-hexadec-9-enoyl-[acyl-carrier protein] (n-C16:1) + Diphosphate  (cytosol)
   Genes: aas and acpP

52. Fatty-acyl-ACP hydrolase (FA161ACPHi), EC 3.1.2.14
   H2O + Cis-hexadec-9-enoyl-[acyl-carrier protein] (n-C16:1) → Acyl carrier protein + H+ + Hexadecenoate (n-C16:1)  (cytosol)
   Genes: yajB

53. Acyl-[acyl-carrier-protein] synthetase  (n-C18:1) (AACPS5)
   Acyl carrier protein + ATP + Octadecenoate (n-C18:1) → AMP + Cis-octadec-11-enoyl-[acyl-carrier protein] (n-C18:1) + Diphosphate  (cytosol)
   Genes: aas and acpP

54. Acyl-[acyl-carrier-protein] synthetase  (n-C18:0) (AACPS6), EC 6.2.1.20
   Acyl carrier protein + ATP + Octadecanoate (n-C18:0) → AMP + Octadecanoyl-ACP (n-C18:0ACP) + Diphosphate  (cytosol)
   Genes: aas and acpP

55. Acyl-[acyl-carrier-protein] synthetase  (n-C12:0) (AACPS7), EC 6.2.1.
   Acyl carrier protein + ATP + Dodecanoate (n-C12:0) → AMP + Dodecanoyl-ACP (n-C12:0ACP) + Diphosphate  (cytosol)
   Genes: aas and acpP

56. Fatty-acyl-ACP hydrolase (FA120ACPHi), EC 3.1.2.21
   Dodecanoyl-ACP (n-C12:0ACP) + H2O → Acyl carrier protein + Dodecanoate (n-C12:0) + H+  (cytosol)
   Genes: yajB

57. Acyl-[acyl-carrier-protein] synthetase  (n-C10:0) (AACPS8), EC 6.2.1.20
   Acyl carrier protein + ATP + Decanoate (n-C10:0) → AMP + Decanoyl-ACP (n-C10:0ACP) + Diphosphate  (cytosol)
   Genes: aas and acpP

58. Fatty-acyl-ACP hydrolase (FA100ACPHi), EC 3.1.2.21
   Decanoyl-ACP (n-C10:0ACP) + H2O → Acyl carrier protein + Decanoate (n-C10:0) + H+  (cytosol)
   Genes: yajB

59. Acyl-[acyl-carrier-protein] synthetase  (n-C8:0) (AACPS9), EC 6.2.1.
   Acyl carrier protein + ATP + Octanoate (n-C8:0) → AMP + Octanoyl-ACP (n-C8:0ACP) + Diphosphate  (cytosol)
   Genes: aas and acpP

60. Fatty-acyl-ACP hydrolase (FA80ACPHi), EC 3.1.2.21
   H2O + Octanoyl-ACP (n-C8:0ACP) → Acyl carrier protein + H+ + Octanoate (n-C8:0)  (cytosol)
   Genes: yajB

61. Enoyl-[acyl-carrier-protein] reductase (NADPH) (n-C16:1) (EAR161y), EC 1.3.1.10
   H+ + NADPH + Trans-3-cis-9-palmitoleoyl-[acyl-carrier protein] → Cis-hexadec-9-enoyl-[acyl-carrier protein] (n-C16:1) + NADP+  (cytosol)
   Genes: fabI

62. Fatty-acyl-ACP hydrolase (FA141ACPHi), EC 3.1.2.14
   H2O + Cis-tetradec-7-enoyl-[acyl-carrier protein] (n-C14:1) → Acyl carrier protein + H+ + Tetradecenoate (n-C14:1)  (cytosol)
   Genes: yajB

63. Enoyl-[acyl-carrier-protein] reductase (NADPH) (n-C16:0) (EAR160y), EC 1.3.1.10
   H+ + NADPH + Trans-Hexadec-2-enoyl-[acyl-carrier protein] → NADP+ + Palmitoyl-ACP (n-C16:0ACP)  (cytosol)
   Genes: fabI

64. Enoyl-[acyl-carrier-protein] reductase (NADPH) (n-C14:0) (EAR140y), EC 2.3.1.86
   H+ + NADPH + Trans-Tetradec-2-enoyl-[acyl-carrier protein] → Myristoyl-ACP (n-C14:0ACP) + NADP+  (cytosol)
   Genes: fabI

65. Enoyl-[acyl-carrier-protein] reductase (NADPH) (n-C12:0) (EAR120y), EC 2.3.1.86
   H+ + NADPH + Trans-Dodec-2-enoyl-[acyl-carrier protein] → Dodecanoyl-ACP (n-C12:0ACP) + NADP+  (cytosol)
   Genes: fabI

66. Enoyl-[acyl-carrier-protein] reductase (NADPH) (n-C10:0) (EAR100y), EC 2.3.1.86
   H+ + NADPH + Trans-Dec-2-enoyl-[acyl-carrier protein] → Decanoyl-ACP (n-C10:0ACP) + NADP+  (cytosol)
   Genes: fabI

67. Trans-2-decenoyl-ACP isomerase (T2DECAI)
   Trans-Dec-2-enoyl-[acyl-carrier protein] ⇌ Cis-dec-3-enoyl-[acyl-carrier protein] (n-C10:1)  (cytosol)
   Genes: fabA

68. 3-oxoacyl-[acyl-carrier-protein] synthase (n-C12:1) (3OAS121), EC 2.3.1.41
   Cis-dec-3-enoyl-[acyl-carrier protein] (n-C10:1) + H+ + Malonyl-[acyl-carrier protein] → 3-oxo-cis-dodec-5-enoyl-[acyl-carrier protein] + Acyl carrier protein + CO2  (cytosol)
   Genes: fabB

69. 3-oxoacyl-[acyl-carrier-protein] reductase (n-C12:1) (3OAR121), EC 1.1.1.100
   3-oxo-cis-dodec-5-enoyl-[acyl-carrier protein] + H+ + NADPH → (R)-3-hydroxy-cis-dodec-5-enoyl-[acyl-carrier protein] + NADP+  (cytosol)
   Genes: fabG

70. 3-hydroxyacyl-[acyl-carrier-protein] dehydratase (n-C12:1) (3HAD121), EC 4.2.1.61
   (R)-3-hydroxy-cis-dodec-5-enoyl-[acyl-carrier protein] → H2O + Trans-3-cis-5-dodecenoyl-[acyl-carrier protein]  (cytosol)
   Genes: fabZ or fabA

71. Enoyl-[acyl-carrier-protein] reductase (NADH) (n-C12:1) (EAR121x), EC 1.3.1.9
   H+ + NADH + Trans-3-cis-5-dodecenoyl-[acyl-carrier protein] → Cis-dodec-5-enoyl-[acyl-carrier protein] (n-C12:1) + NAD+  (cytosol)
   Genes: fabI

72. 3-oxoacyl-[acyl-carrier-protein] synthase (n-C14:1) (3OAS141), EC 2.3.1.41
   Cis-dodec-5-enoyl-[acyl-carrier protein] (n-C12:1) + H+ + Malonyl-[acyl-carrier protein] → 3-oxo-cis-myristol-7-eoyl-[acyl-carrier protein] + Acyl carrier protein + CO2  (cytosol)
   Genes: fabB

73. 3-oxoacyl-[acyl-carrier-protein] reductase (n-C14:1) (3OAR141), EC 1.1.1.100
   3-oxo-cis-myristol-7-eoyl-[acyl-carrier protein] + H+ + NADPH → (R)-3-hydroxy-cis-myristol-7-eoyl-[acyl-carrier protein] + NADP+  (cytosol)
   Genes: fabG

74. 3-hydroxyacyl-[acyl-carrier-protein] dehydratase (n-C14:1) (3HAD141), EC 4.2.1.61
   (R)-3-hydroxy-cis-myristol-7-eoyl-[acyl-carrier protein] → H2O + Trans-3-cis-7-myristoleoyl-[acyl-carrier protein]  (cytosol)
   Genes: fabA or fabZ

75. Enoyl-[acyl-carrier-protein] reductase (NADH) (n-C14:1) (EAR141x), EC 1.3.1.9
   H+ + NADH + Trans-3-cis-7-myristoleoyl-[acyl-carrier protein] → NAD+ + Cis-tetradec-7-enoyl-[acyl-carrier protein] (n-C14:1)  (cytosol)
   Genes: fabI

76. Enoyl-[acyl-carrier-protein] reductase (NADPH) (n-C14:1) (EAR141y), EC 1.3.1.10
   H+ + NADPH + Trans-3-cis-7-myristoleoyl-[acyl-carrier protein] → NADP+ + Cis-tetradec-7-enoyl-[acyl-carrier protein] (n-C14:1)  (cytosol)
   Genes: fabI

77. Enoyl-[acyl-carrier-protein] reductase (NADPH) (n-C12:1) (EAR121y), EC 1.3.1.10
   H+ + NADPH + Trans-3-cis-5-dodecenoyl-[acyl-carrier protein] → Cis-dodec-5-enoyl-[acyl-carrier protein] (n-C12:1) + NADP+  (cytosol)
   Genes: fabI

78. Enoyl-[acyl-carrier-protein] reductase (NADPH) (n-C8:0) (EAR80y), EC 2.3.1.86
   H+ + NADPH + Trans-Oct-2-enoyl-[acyl-carrier protein] → NADP+ + Octanoyl-ACP (n-C8:0ACP)  (cytosol)
   Genes: fabI

79. Enoyl-[acyl-carrier-protein] reductase (NADPH) (n-C6:0) (EAR60y), EC 2.3.1.86
   H+ + NADPH + Trans-Hex-2-enoyl-[acyl-carrier protein] → Hexanoyl-ACP (n-C6:0ACP) + NADP+  (cytosol)
   Genes: fabI

80. Enoyl-[acyl-carrier-protein] reductase (NADPH) (n-C4:0) (EAR40y), EC 2.3.1.86
   But-2-enoyl-[acyl-carrier protein] + H+ + NADPH → Butyryl-ACP (n-C4:0ACP) + NADP+  (cytosol)
   Genes: fabI

81. Ethanolamine ammonia-lyase (ETHAAL), EC 4.3.1.7
   Ethanolamine → Acetaldehyde + Ammonium  (cytosol)
   Genes: eutC and eutB

82. Fatty-acid-CoA ligase (decanoate transport via vectoral Co-A coupling) (FACOAL100t2pp)
   ATP [cytosol] + CoA [cytosol] + Decanoate (n-C10:0) [periplasm] + H+ [periplasm] → AMP [cytosol] + Decanoyl-CoA (n-C10:0CoA) [cytosol] + H+ [cytosol] + Diphosphate [cytosol]
   Genes: fadD or fadK

83. Fatty-acid-CoA thioesterase (decanoate) (FACOAE100), EC 3.1.2.2
   Decanoyl-CoA (n-C10:0CoA) + H2O → CoA + Decanoate (n-C10:0) + H+  (cytosol)
   Genes: tesB

84. Fatty-acid-CoA ligase (dodecanoate transport via vectoral Co-A coupling) (FACOAL120t2pp)
   ATP [cytosol] + CoA [cytosol] + Dodecanoate (n-C12:0) [periplasm] + H+ [periplasm] → AMP [cytosol] + Dodecanoyl-CoA (n-C12:0CoA) [cytosol] + H+ [cytosol] + Diphosphate [cytosol]
   Genes: fadK or fadD

85. Fatty-acid-CoA thioesterase (dodecanoate) (FACOAE120), EC 3.1.2.2
   Dodecanoyl-CoA (n-C12:0CoA) + H2O → CoA + Dodecanoate (n-C12:0) + H+  (cytosol)
   Genes: tesB

86. Fatty-acid-CoA ligase (tetradecanoate transport via vectoral Co-A coupling) (FACOAL140t2pp)
   ATP [cytosol] + CoA [cytosol] + H+ [periplasm] + Tetradecanoate (n-C14:0) [periplasm] → AMP [cytosol] + H+ [cytosol] + Diphosphate [cytosol] + Tetradecanoyl-CoA (n-C14:0CoA) [cytosol]
   Genes: fadK or fadD

87. Fatty-acid-CoA thioesterase (tetradecanoate) (FACOAE140), EC 3.1.2.2
   H2O + Tetradecanoyl-CoA (n-C14:0CoA) → CoA + H+ + Tetradecanoate (n-C14:0)  (cytosol)
   Genes: tesB

88. Fatty-acid-CoA ligase (tetradecenoate transport via vectoral Co-A coupling) (FACOAL141t2pp)
   ATP [cytosol] + CoA [cytosol] + H+ [periplasm] + Tetradecenoate (n-C14:1) [periplasm] → AMP [cytosol] + H+ [cytosol] + Diphosphate [cytosol] + Tetradecenoyl-CoA (n-C14:1CoA) [cytosol]
   Genes: fadK or fadD

89. Fatty-acid-CoA thioesterase (tetradecenoate) (FACOAE141)
   H2O + Tetradecenoyl-CoA (n-C14:1CoA) → CoA + H+ + Tetradecenoate (n-C14:1)  (cytosol)
   Genes: tesB

90. Fatty-acid-CoA ligase (hexadecanoate transport via vectoral Co-A coupling) (FACOAL160t2pp)
   ATP [cytosol] + CoA [cytosol] + H+ [periplasm] + Hexadecanoate (n-C16:0) [periplasm] → AMP [cytosol] + H+ [cytosol] + Palmitoyl-CoA (n-C16:0CoA) [cytosol] + Diphosphate [cytosol]
   Genes: fadK or fadD

91. Fatty-acid-CoA thioesterase (hexadecanoate) (FACOAE160), EC 3.1.2.22, 3.1.2.2
   H2O + Palmitoyl-CoA (n-C16:0CoA) → CoA + H+ + Hexadecanoate (n-C16:0)  (cytosol)
   Genes: tesB

92. Fatty-acid-CoA ligase (hexadecenoate transport via vectoral Co-A coupling) (FACOAL161t2pp)
   ATP [cytosol] + CoA [cytosol] + H+ [periplasm] + Hexadecenoate (n-C16:1) [periplasm] → AMP [cytosol] + H+ [cytosol] + Hexadecenoyl-CoA (n-C16:1CoA) [cytosol] + Diphosphate [cytosol]
   Genes: fadD or fadK

93. Fatty-acid-CoA thioesterase (hexadecenoate) (FACOAE161)
   H2O + Hexadecenoyl-CoA (n-C16:1CoA) → CoA + H+ + Hexadecenoate (n-C16:1)  (cytosol)
   Genes: tesB

94. Fatty-acid-CoA ligase (octadecanoate transport via vectoral Co-A coupling) (FACOAL180t2pp)
   ATP [cytosol] + CoA [cytosol] + H+ [periplasm] + Octadecanoate (n-C18:0) [periplasm] → AMP [cytosol] + H+ [cytosol] + Diphosphate [cytosol] + Stearoyl-CoA (n-C18:0CoA) [cytosol]
   Genes: fadK or fadD

95. Fatty-acid-CoA thioesterase (octadecanoate) (FACOAE180), EC 3.1.2.2
   H2O + Stearoyl-CoA (n-C18:0CoA) → CoA + H+ + Octadecanoate (n-C18:0)  (cytosol)
   Genes: tesB

96. Fatty-acid-CoA ligase (octadecenoate transport via vectoral Co-A coupling) (FACOAL181t2pp)
   ATP [cytosol] + CoA [cytosol] + H+ [periplasm] + Octadecenoate (n-C18:1) [periplasm] → AMP [cytosol] + H+ [cytosol] + Octadecenoyl-CoA (n-C18:1CoA) [cytosol] + Diphosphate [cytosol]
   Genes: fadD or fadK

97. Fatty-acid-CoA thioesterase (octadecenoate) (FACOAE181)
   H2O + Octadecenoyl-CoA (n-C18:1CoA) → CoA + H+ + Octadecenoate (n-C18:1)  (cytosol)
   Genes: tesB

98. Fatty-acid-CoA ligase (hexanoate transport via vectoral Co-A coupling) (FACOAL60t2pp)
   ATP [cytosol] + CoA [cytosol] + H+ [periplasm] + Hexanoate (n-C6:0) [periplasm] → AMP [cytosol] + H+ [cytosol] + Hexanoyl-CoA (n-C6:0CoA) [cytosol] + Diphosphate [cytosol]
   Genes: fadD or fadK

99. Fatty-acid-CoA thioesterase (hexanoate) (FACOAE60)
   H2O + Hexanoyl-CoA (n-C6:0CoA) → CoA + H+ + Hexanoate (n-C6:0)  (cytosol)
   Genes: tesB

100. Fatty-acid-CoA ligase (octanoate transport via vectoral Co-A coupling) (FACOAL80t2pp)
   ATP [cytosol] + CoA [cytosol] + H+ [periplasm] + Octanoate (n-C8:0) [periplasm] → AMP [cytosol] + H+ [cytosol] + Octanoyl-CoA (n-C8:0CoA) [cytosol] + Diphosphate [cytosol]
   Genes: fadD or fadK

101. Fatty-acid-CoA thioesterase (octanoate) (FACOAE80)
   H2O + Octanoyl-CoA (n-C8:0CoA) → CoA + H+ + Octanoate (n-C8:0)  (cytosol)
   Genes: tesB

102. Glucosamine-1-phosphate N-acetyltransferase (G1PACT), EC 2.3.1.4, 2.3.1.157
   Acetyl-CoA + D-Glucosamine 1-phosphate → N-Acetyl-D-glucosamine 1-phosphate + CoA + H+  (cytosol)
   Genes: glmU

103. UDP-N-acetylglucosamine diphosphorylase (UAGDP), EC 2.7.7.23
   N-Acetyl-D-glucosamine 1-phosphate + H+ + UTP → Diphosphate + UDP-N-acetyl-D-glucosamine  (cytosol)
   Genes: glmU

104. UDP-N-acetylglucosamine:undecaprenylphosphate N-acetylglucosamine -1-phosphate transferase (ACGAMT)
   UDP-N-acetyl-D-glucosamine + Undecaprenyl phosphate → UMP + Undecaprenyl diphospho N-acetyl-glucosamine  (cytosol)
   Genes: rfe

105. UDP-N-acetyl-D-mannosaminuronic acid transferase (ACMAMUT), EC 2.4.1.180
   UDP-N-acetyl-D-mannosaminouronate + Undecaprenyl diphospho N-acetyl-glucosamine → H+ + UDP + Undecaprenyl-diphospho-N-acetylglucosamine-N-acetylmannosaminuronate  (cytosol)
   Genes: wecG

106. DTDP-N-4-acetamido-4,6-dideoxy-D-galactose transferase (AADDGT), EC 2.4.1.325
   DTDP-4-acetamido-4,6-dideoxy-D-galactose + Undecaprenyl-diphospho-N-acetylglucosamine-N-acetylmannosaminuronate → DTDP + H+ + Undecaprenyl-diphospho N-acetylglucosamine-N-acetylmannosaminuronate-N-acetamido-4,6-dideoxy-D-galactose  (cytosol)
   Genes: yifM

107. UDP-N-acetylglucosamine 2-epimerase (UAG2E), EC 5.1.3.14
   UDP-N-acetyl-D-glucosamine ⇌ UDP-N-acetyl-D-mannosamine  (cytosol)
   Genes: wecB

108. UDP-N-acetyl-D-mannosamine oxidoreductase (UACMAMO), EC 1.1.1.336
   H2O + 2 NAD+ + UDP-N-acetyl-D-mannosamine → 3 H+ + 2 NADH + UDP-N-acetyl-D-mannosaminouronate  (cytosol)
   Genes: wecC

109. UDP-N-acetylglucosamine 1-carboxyvinyltransferase (UAGCVT), EC 2.5.1.7
   Phosphoenolpyruvate + UDP-N-acetyl-D-glucosamine → Phosphate + UDP-N-acetyl-3-O-(1-carboxyvinyl)-D-glucosamine  (cytosol)
   Genes: murA

110. UDP-N-acetylenolpyruvoylglucosamine reductase (UAPGR), EC 1.3.1.98
   H+ + NADPH + UDP-N-acetyl-3-O-(1-carboxyvinyl)-D-glucosamine → NADP+ + UDP-N-acetylmuramate  (cytosol)
   Genes: murB

111. UDP-N-acetylmuramoyl-L-alanine synthetase (UAMAS), EC 6.3.2.8
   L-Alanine + ATP + UDP-N-acetylmuramate → ADP + H+ + Phosphate + UDP-N-acetylmuramoyl-L-alanine  (cytosol)
   Genes: murC

112. UDP-N-acetylmuramoyl-L-alanyl-D-glutamate synthetase (UAMAGS), EC 6.3.2.9
   ATP + D-Glutamate + UDP-N-acetylmuramoyl-L-alanine → ADP + H+ + Phosphate + UDP-N-acetylmuramoyl-L-alanyl-D-glutamate  (cytosol)
   Genes: murD

113. UDP-N-acetylmuramoyl-L-alanyl-D-glutamyl-meso-2,6-diaminopimelate synthetase (UAAGDS), EC 6.3.2.13
   Meso-2,6-Diaminoheptanedioate + ATP + UDP-N-acetylmuramoyl-L-alanyl-D-glutamate → ADP + H+ + Phosphate + UDP-N-acetylmuramoyl-L-alanyl-D-gamma-glutamyl-meso-2,6-diaminopimelate  (cytosol)
   Genes: murE

114. Glucose-1-phosphate thymidylyltransferase (G1PTT), EC 2.7.7.24
   DTTP + D-Glucose 1-phosphate + H+ → DTDPglucose + Diphosphate  (cytosol)
   Genes: rfbA or rffH

115. DTDPglucose 4,6-dehydratase (TDPGDH), EC 4.2.1.46
   DTDPglucose → DTDP-4-dehydro-6-deoxy-D-glucose + H2O  (cytosol)
   Genes: rffG or rfbB

116. DTDP-4-amino-4,6-dideoxy-D-glucose transaminase (TDPAGTA), EC 2.6.1.59
   DTDP-4-dehydro-6-deoxy-D-glucose + L-Glutamate → 2-Oxoglutarate + DTDP-4-amino-4,6-dideoxy-D-galactose  (cytosol)
   Genes: wecE

117. DTDP-4-amino-4,6-dideoxy-D-glucose acetyltransferase (TDPADGAT), EC 2.3.1.210
   Acetyl-CoA + DTDP-4-amino-4,6-dideoxy-D-galactose → CoA + DTDP-4-acetamido-4,6-dideoxy-D-galactose + H+  (cytosol)
   Genes: wecD

118. DTDP-4-dehydrorhamnose 3,5-epimerase (TDPDRE), EC 5.1.3.13
   DTDP-4-dehydro-6-deoxy-D-glucose → DTDP-4-dehydro-6-deoxy-L-mannose  (cytosol)
   Genes: rfbC

119. DTDP-4-dehydrorhamnose reductase (TDPDRR), EC 1.1.1.133
   DTDP-4-dehydro-6-deoxy-L-mannose + H+ + NADPH → DTDP-L-rhamnose + NADP+  (cytosol)
   Genes: rfbD

120. UTP-glucose-1-phosphate uridylyltransferase (irreversible) (GALUi), EC 2.7.7.9, 2.7.7.64
   D-Glucose 1-phosphate + H+ + UTP → Diphosphate + UDPglucose  (cytosol)
   Genes: galU

121. UDPglucose 6-dehydrogenase (UDPGD), EC 1.1.1.22
   H2O + 2 NAD+ + UDPglucose → 3 H+ + 2 NADH + UDP-D-glucuronate  (cytosol)
   Genes: ugd

122. Glutamine-fructose-6-phosphate transaminase (GF6PTA), EC 2.6.1.16
   D-Fructose 6-phosphate + L-Glutamine → D-Glucosamine 6-phosphate + L-Glutamate  (cytosol)
   Genes: glmS

123. Phosphoglucosamine mutase (PGAMT), EC 5.4.2.10
   D-Glucosamine 1-phosphate ⇌ D-Glucosamine 6-phosphate  (cytosol)
   Genes: mrsA

124. Glutamate racemase (GLUR), EC 5.1.1.3
   D-Glutamate ⇌ L-Glutamate  (cytosol)
   Genes: murI

125. Myo-inositol 1-phosphatase (MI1PP), EC 3.1.3.25
   H2O + 1D-myo-Inositol 1-phosphate → Myo-Inositol + Phosphate  (cytosol)
   Genes: suhB

126. Undecaprenyl-diphosphatase (UDCPDP)
   H2O + Undecaprenyl diphosphate → H+ + Phosphate + Undecaprenyl phosphate  (cytosol)
   Genes: ybjG or pgpB or bacA

127. Undecaprenyl phosphate 4-amino-4-deoxy L-arabinose synthase (UPLA4NT)
   Undecaprenyl phosphate + Uridine 5''-diphospho-{beta}-4-deoxy-4-amino-L-arabinose → Undecaprenyl phosphate-4-amino-4-deoxy-L-arabinose + UDP  (cytosol)
   Genes: SBO_2291

128. Undecaprenyl-diphosphatase (periplasm) (UDCPDPpp)
   H2O + Undecaprenyl diphosphate → H+ + Phosphate + Undecaprenyl phosphate  (periplasm)
   Genes: pgpB or bacA or ybjG

129. GDP-4-dehydro-6-deoxy-D-mannose epimerase (GDMANE), EC 5
   GDP-4-dehydro-6-deoxy-D-mannose → GDP-4-oxo-L-fucose  (cytosol)
   Genes: wcaG

130. GDP-4-oxo-L-fucose reductase (GOFUCR), EC 1.1.1.271
   GDP-4-oxo-L-fucose + H+ + NADPH → GDP-L-fucose + NADP+  (cytosol)
   Genes: wcaG

131. GDP-mannose mannosyl hydrolase (GDPMNH)
   GDP-D-mannose + H2O → GDP + H+ + D-Mannose  (cytosol)
   Genes: wcaH

132. GDP-mannose phyrophosphatase (GDPMNP), EC 3.6.1.-, 3.6.1.21
   GDP-D-mannose + H2O → GMP + 2 H+ + D-Mannose 1-phosphate  (cytosol)
   Genes: yffH

133. Mannose-1-phosphate guanylyltransferase (GDP) (MAN1PT2), EC 2.7.7.22
   GDP + H+ + D-Mannose 1-phosphate → GDP-D-mannose + Phosphate  (cytosol)
   Genes: cpsB

134. GDP-D-mannose dehydratase (GMAND), EC 4.2.1.47
   GDP-D-mannose → GDP-4-dehydro-6-deoxy-D-mannose + H2O  (cytosol)
   Genes: gmd

Genes: fabB, fabF, wecG, aas, acpP, yifM, rfe, fabA, fabZ, ddlA, ddlB, fabG, fabI, eutC, eutB, yajB, tesB, fadD, fadK, glmU, rfbA, rffH, galU, wcaG, wcaH, yffH, glmS, murI, gmd, cpsB, suhB, mraY, mrsA, wecD, wecE, rfbD, rffG, rfbB, murF, murE, wecC, wecB, murA, murG, murD, murC, murB, ybjG, pgpB, bacA, ugd, SBO_2291, rfbC